Nudt16l1: innate immunity interactions
Curated in InnateDB. Organism: Mus musculus.

Eed physically associates with Nudt16l1 (physical association). coimmunoprecipitation, stem cell, embryo, PMID 24457600